Curated chemical-gene interactions, Comparative Toxicogenomics Database
Organism: Rodentia

The compound results in increased localization of protein:
- PRKCA, PRKCB, PRKCD, PRKCQ (PMID 15843515)

Interactions in context:
- 1-Butanol inhibits the reaction [the compound results in increased localization of PRKCA protein] (PMID 15843515)
- tert-Butyl Alcohol inhibits the reaction [the compound results in increased localization of PRKCA protein] (PMID 15843515)
- 1-Butanol inhibits the reaction [the compound results in increased localization of PRKCB protein] (PMID 15843515)
- tert-Butyl Alcohol inhibits the reaction [the compound results in increased localization of PRKCB protein] (PMID 15843515)
- 1-Butanol inhibits the reaction [the compound results in increased localization of PRKCD protein] (PMID 15843515)
- tert-Butyl Alcohol inhibits the reaction [the compound results in increased localization of PRKCD protein] (PMID 15843515)
- 1-Butanol inhibits the reaction [the compound results in increased localization of PRKCQ protein] (PMID 15843515)
- tert-Butyl Alcohol inhibits the reaction [the compound results in increased localization of PRKCQ protein] (PMID 15843515)

Compound: Thapsigargin (MeSH D019284)
